(1,4)-β-D-xylan degradation

Source: MetaCyc pathway diagram

Processes:
1. a (1→4)-β-D-xylan + H2O => a (1->4)-β-D-xylan oligosaccharide
   catalysed by: bifunctional xylanase/deacetylase; XynZ; XynY; CelJ; XynA [envelope]; XynD; XlnA; XynC; endo-1,4-β-xylanase; XynA
2. a (1->4)-β-D-xylan oligosaccharide + H2O => β-D-xylopyranose
   catalysed by: XlnD; Bxl1 (inhibited by β-D-xylopyranose)

Identifier: PWY-6717
